Lnx1 (MGI:MGI:1278335)
Organism: Mus musculus
Type: Gene Ontology causal activity model

Annotated activities:
- Lnx1 has PDZ domain binding [PMID 9535908]
- Lnx1 has identical protein binding; input Lnx1 [PMID 11922143]
- Lnx1 acts causally upstream of or within ubiquitin-dependent protein catabolic process [PMID 11782429]
- Lnx1 has protein binding; input Cxadr [PMID 16410001]
- Lnx1 has protein binding; input Numb [PMID 10551880]
- Lnx1 has protein binding; input Lnx2 [PMID 11922143]
- Lnx1 has protein binding [PMID 9535908]
- Lnx1 has protein binding; input Lnx1 [PMID 11922143]
- Lnx1 has ubiquitin-protein transferase activity; input Numb [PMID 11782429]
Other statements:
- Lnx1 (located in cytoplasm) [PMID 11782429]